Glycolysis in Actinobacillus pleuropneumoniae serotype 7 (strain AP76)

Class: Carbohydrate degradation

Sub-pathway: D-glyceraldehyde 3-phosphate and glycerone phosphate from D-glucose
Step 2 of 4: Glucose-6-phosphate isomerase, gene pgi (APP7_1195), UniProt B3GY24, EC 5.3.1.9
  alpha-D-glucose 6-phosphate = beta-D-fructose 6-phosphate [RHEA:11816]
  Location: Cytoplasm
  Evidence for the pathway: by sequence model
Step 3 of 4: ATP-dependent 6-phosphofructokinase, gene pfkA (APP7_1182), UniProt B3GY11, EC 2.7.1.11
  beta-D-fructose 6-phosphate + ATP = beta-D-fructose 1,6-bisphosphate + ADP + H(+) [RHEA:16109]
  Cofactors: Mg(2+)
  Regulation: Allosterically activated by ADP and other diphosphonucleosides, and allosterically inhibited by phosphoenolpyruvate.
  Location: Cytoplasm
  Evidence for the pathway: by sequence model

Sub-pathway: D-glyceraldehyde 3-phosphate from glycerone phosphate
Step 1 of 1: Triosephosphate isomerase, gene tpiA (APP7_2014), UniProt B3H2Z6, EC 5.3.1.1
  D-glyceraldehyde 3-phosphate = dihydroxyacetone phosphate [RHEA:18585]
  Location: Cytoplasm
  Evidence for the pathway: by sequence model

Sub-pathway: pyruvate from D-glyceraldehyde 3-phosphate
Step 2 of 5: Phosphoglycerate kinase, gene pgk (APP7_1300), UniProt B3H222, EC 2.7.2.3
  (2R)-3-phosphoglycerate + ATP = (2R)-3-phospho-glyceroyl phosphate + ADP [RHEA:14801]
  Location: Cytoplasm
  Evidence for the pathway: by sequence model
Step 3 of 5: 2,3-bisphosphoglycerate-dependent phosphoglycerate mutase, gene gpmA (APP7_0889), UniProt B3H1G9, EC 5.4.2.11
  (2R)-2-phosphoglycerate = (2R)-3-phosphoglycerate [RHEA:15901]
  Evidence for the pathway: by sequence model
Step 4 of 5: Enolase, gene eno (APP7_1171), UniProt B3GY00, EC 4.2.1.11
  (2R)-2-phosphoglycerate = phosphoenolpyruvate + H2O [RHEA:10164]
  Cofactors: Mg(2+)
  Location: Cytoplasm. Secreted. Cell surface
  Evidence for the pathway: by sequence model
